Reaction: 4,4-dimethyl-5alpha-cholesta-8,24-dien-3beta-ol (MNXM37116) + formate (MNXM39) + NADP(+) (MNXM5) = O2 (MNXM735438) + lanosterol (MNXM736942) + NADPH (MNXM738702)
Not balanced or not checked.
Compounds:
- 4,4-dimethyl-5alpha-cholesta-8,24-dien-3beta-ol (MNXM37116; chebi:18364), C29H48O, charge 0, SMILES CC(C)=CCC[C@@H](C)[C@H]1CC[C@H]2C3=C(CC[C@]12C)[C@@]1(C)CC[C@H](O)C(C)(C)[C@@H]1CC3
- formate (MNXM39; chebi:15740), CHO2, charge -1, SMILES [H]C(=O)[O-]
- NADP(+) (MNXM5; chebi:58349), C21H25N7O17P3, charge -3, SMILES NC(=O)C1=CC=C[N+]([C@@H]2O[C@H](COP(=O)([O-])OP(=O)([O-])OC[C@H]3O[C@@H](N4C=NC5=C4N=CN=C5N)[C@H](OP(=O)([O-])[O-])[C@@H]3O)[C@@H](O)[C@H]2O)=C1
- O2 (MNXM735438; chebi:15379), O2, charge 0, SMILES O=O
- lanosterol (MNXM736942; chebi:16521), C30H50O, charge 0, SMILES CC(C)=CCC[C@@H](C)[C@H]1CC[C@@]2(C)C3=C(CC[C@]12C)[C@@]1(C)CC[C@H](O)C(C)(C)[C@@H]1CC3
- NADPH (MNXM738702; chebi:57783), C21H26N7O17P3, charge -4, SMILES NC(=O)C1=CN([C@@H]2O[C@H](COP(=O)([O-])OP(=O)([O-])OC[C@H]3O[C@@H](N4C=NC5=C4N=CN=C5N)[C@H](OP(=O)([O-])[O-])[C@@H]3O)[C@@H](O)[C@H]2O)C=CC1

The same reaction in each source database:
- ModelSEED: NADPH + O2 + Lanosterol = NADP + Formate + 2 H+ + 14-Demethyllanosterol

Names: Delta(14)-sterol reductase
EC numbers: 1.14.13.70 (Transferred entry: 1.14.14.154); 1.3.1.70 (Delta(14)-sterol reductase)
Source identifiers: ModelSEED rxn02619
MetaNetX MNXR134376
